DHX36: pathway-derived functional interactions
Reactome functional interaction network. Organism: Homo sapiens.

DHX36 acts on [activation] IRF7.
DHX36 is functionally linked, without direction, to [same complex, shared input] MYD88.